When does hepatitis B virus meet long-stranded noncoding RNAs?
When does hepatitis B virus meet long-stranded noncoding RNAs?. Bingxin Lei, et al. Front Microbiol. 2022;13:962186. PMC9479684, F4

lncRNAs targeting HBV genome. The signaling pathway of IFN-related lncRNA whose target of action is located in the HBV genome. Colour blocks indicate different molecules, irregular lines indicate ncRNA (both lncRNA and miRNA), and large circular lines indicate HBV cccDNA. Green arrows indicate the upregulation, while red arrows indicate the downregulation.

Candidate Homo sapiens genes, from OCR of the figure and alias matching: PCNAP1, HOTAIR, H19, CREB1, PCNA, MIR675, HOTTIP, PPARA, HOXA13, MTOR, HULC, HAT1
Candidate Mus musculus genes, from OCR of the figure and alias matching: Hotair, H19, Creb1, Pcna, Hottip, Ppara, Hoxa13, Mtor, Hat1, H3
